Heat map based on genes derived from Student T test (p < 0.01) between permissive and not permissive cell lines using in house database and external database
Permissivity of the NCI-60 cancer cell lines to oncolytic Vaccinia Virus GLV-1h68. Maria Libera Ascierto, et al. BMC Cancer. 2011;11:451-451. PMC3213037, F3

Heat map based on genes derived from Student T test (p < 0.01) between permissive and not permissive cell lines using in house database and external database. A, B) Heat maps based on 371 genes derived from Student's T test: comparison between the heat map obtained using our dataset (A) and an independent dataset derived from Genomics and bioinformatics groups, LMP, CCR, National Cancer Institute, Bethesda, MD (B). IPA based on the 317 differentially expressed genes (derived from Student's T test p < 0.01) with functional annotations, constructed a primary network centered on NF-KB signaling (C) and a second ranking network centered on TGF-β and Interferon-α/β signaling (D) where genes up-regulated or down-regulated in higher permissive cell lines are respectively indicated in red and green. E) A canonical pathway analysis related to assembly of the RNA polymerase II complex also showed a down-regulation of this pathway in higher permissive cell lines.
